Kinetic measurements of one enzymatic reaction
Mycobacterium hassiacum: Acyltransferases (EC 2.3.1), octT (K5BJH8). Source: Octanoylation of early intermediates of mycobacterial methylglucose lipopolysaccharides (PMID 26324178).
  forward direction; rate law Michaelis-Menten; recombinant; pH 8, 37 °C; Vmax 2.233e-06 ± 8.333e-08 mol s^-1 g^-1, kcat/Km(Diglucosylglycerate) 0.1667 ± 0.01667 M^-1 s^-1, kcat 0.001667 ± 5e-05 s^-1, concentration(unknown compound) 0.04 mg/ml, Km(Diglucosylglycerate) 0.0095 ± 0.0008 M, concentration(Octanoyl-CoA) 0.0001 M
  forward direction; rate law Michaelis-Menten; recombinant; pH 8, 37 °C; Km(Octanoyl-CoA) 6e-05 ± 1e-05 M, concentration(unknown compound) 0.04 mg/ml, concentration(Diglucosylglycerate) 0.02 M, kcat/Km(Octanoyl-CoA) 31.67 ± 6.667 M^-1 s^-1, kcat 0.002 ± 0.0001667 s^-1, Vmax 2.7e-06 ± 2.333e-07 mol s^-1 g^-1
Mycobacterium smegmatis: Acyltransferases (EC 2.3.1), octT (A0R109). Source: Octanoylation of early intermediates of mycobacterial methylglucose lipopolysaccharides (PMID 26324178).
  forward direction; rate law Michaelis-Menten; recombinant; pH 8, 37 °C; concentration(unknown compound) 0.025 mg/ml, concentration(Octanoyl-CoA) 0.0001 M, Vmax 3.232e-05 ± 2.767e-06 mol s^-1 g^-1, kcat 0.03833 ± 0.003333 s^-1, kcat/Km(Diglucosylglycerate) 1.833 ± 0.8333 M^-1 s^-1, Km(Diglucosylglycerate) 0.02 ± 0.0036 M
  forward direction; rate law Michaelis-Menten; recombinant; pH 8, 37 °C; Vmax 3.163e-05 ± 7.117e-06 mol s^-1 g^-1, concentration(unknown compound) 0.025 mg/ml, kcat 0.03667 ± 0.008333 s^-1, Km(Octanoyl-CoA) 3e-05 ± 1e-05 M, kcat/Km(Octanoyl-CoA) 1433 ± 483.3 M^-1 s^-1, concentration(Diglucosylglycerate) 0.045 M

Reaction: Octanoyl-CoA + Diglucosylglycerate <-> Coenzyme A + Octanoyl-diglucosylglycerate (SABIO-RK)